EPAC regulation of cardiac EC coupling
PMC2277006
